# tropinone reductase I
KEGG ortholog K08081
Symbol: TR1
EC: 1.1.1.206

Reactions catalysed
  Tropine + NADP+ <=> Tropinone + NADPH + H+ (R02832)

Pathways
  Tropane, piperidine and pyridine alkaloid biosynthesis (map00960)
  Metabolic pathways (map01100)
  Biosynthesis of secondary metabolites (map01110)

Functional classification
  Enzymes > 1. Oxidoreductases > 1.1  Acting on the CH-OH group of donors > 1.1.1  With NAD+ or NADP+ as acceptor > 1.1.1.206  tropinone reductase I

Genes in model organisms
  Arabidopsis thaliana (thale cress): AT1G07440, AT1G07450, AT2G29150, AT2G29260, AT2G29290, AT2G29300, AT2G29310, AT2G29320, TRI, AT2G29340, SAG13, AT2G29360, AT2G29370, AT2G30670, AT5G06060
  Oryza sativa japonica (Japanese rice): 107276940, 4326814, 4326949, 4332375, 4332376, 4332377, 4350416, 4350428, 4351037, 4351040, 9269269

Cross-references
  COG: COG1028
  GO: 0050356

References
  Nakajima K et al. Two tropinone reductases with different stereospecificities are short-chain dehydrogenases evolved from a common ancestor. Proc Natl Acad Sci U S A 90:9591-5 (1993) PMID:8415746
